Helicobacter pylori infection leads to Increase, ammonium (NH4+)
Key event relationship 1546, AOP-Wiki
Upstream event: Helicobacter pylori infection
Downstream event: Increase, ammonium (NH4+)

Part of:
- Helicobacter pylori to gastric ulcer (AOP 229)